Pathway figure: Diagnostic pathway for prostate cancer
Paper: Paradigm Shift in Prostate Cancer Diagnosis: Pre-Biopsy Prostate Magnetic Resonance Imaging and Targeted Biopsy. Jung Jae Park, et al. Korean J Radiol. 2022 Jun;23(6):625-637. PMC9174506, F1

Caption: A, B. Conventional (A) and new MRI-based diagnostic pathway (B) for PCa detection. Dashed arrow means controversial pathway with weak level of evidence. DRE = digital rectal examination, PCa = prostate cancer, PI-RADS = Prostate Imaging Reporting and Data System, PSA = prostate-specific antigen, TRUS = transrectal ultrasonography
